Class: enzyme

Ligands:
1. IK-862 (inhibitor, inhibition; pKi 7.8; human; PMID 18790648)
2. INCB3619 (inhibitor, inhibition; pIC50 6.0; human; PMID 18790648)

Target: ADAM33
Family: M12: Astacin/Adamalysin
Genes: human ADAM33; mouse Adam33; rat Adam33